Pathway figure: A proposed model underlying the OTUB2/U2AF2 axis as an activator of the Warburg effect and tumorigenesis in NSCLC cells
Paper: OTUB2 stabilizes U2AF2 to promote the Warburg effect and tumorigenesis via the AKT/mTOR signaling pathway in non-small cell lung cancer. Jing Li, et al. Theranostics. 2019;9(1):179-195. PMC6332791, Figure 9
Text mining of the figure suggests these Homo sapiens genes: OTUB2, U2AF2, PGK1, MTOR

Caption: A proposed model underlying the OTUB2/U2AF2 axis as an activator of the Warburg effect and tumorigenesis in NSCLC cells. The working model shows that OTUB2 exerts its oncogenic activity by interacting with and stabilizing U2AF2, thereby upregulating glycolysis-related proteins and activating AKT/mTOR signaling in NSCLC cells.
